Reaction: UDP + Linear B type 2 trisaccharide = N-Acetyllactosamine + UDP-D-galactose
Not balanced or not checked.
Compounds:
- UDP (MNXM1102130; keggG:G10619)
- Linear B type 2 trisaccharide (MNXM735635; keggG:G00304)
- N-Acetyllactosamine (MNXM729848; keggG:G00246)
- UDP-D-galactose (MNXM741191; keggG:G10609)

The same reaction in each source database:
- KEGG: N-Acetyllactosamine + UDP-D-galactose <=> Linear B type 2 trisaccharide + UDP

Names: N-acetyllactosaminide 3-alpha-galactosyltransferase
EC numbers: 2.4.1.87 (N-acetyllactosaminide 3-alpha-galactosyltransferase)
Source identifiers: KEGG R06145
MetaNetX MNXR148794
